MNXR176678: RXN-13362.c

Reaction: hn + a rhodopsin Rh1 = a metarhodopsin Rh1
Not balanced or not checked.
Compounds:
- hn (MNXM162292; keggC:C00205)
- a rhodopsin Rh1 (MNXM97705; metacycM:Rhodopsin-Rh1), C26H38N2O3*2, charge 0, SMILES [*]N[C@@H](CCCC/N=C/C=C(C)/C=C\C=C(C)\C=C\C1=C(C)CC(O)CC1(C)C)C(=O)O[*]
- a metarhodopsin Rh1 (MNXM97699; metacycM:Metarhodopsin-Rh1), C26H38N2O3*2, charge 0, SMILES [*]N[C@@H](CCCC/N=C/C=C(C)/C=C/C=C(C)/C=C/C1=C(C)CC(O)CC1(C)C)C(=O)O[*]

The same reaction in each source database:
- ModelSEED rxn23620 (RXN-13362.c): hn + Rhodopsin-Rh1 = Metarhodopsin-Rh1
